Reaction: UDP + beta-D-gentiobiosyl crocetin + H(+) = UDP-alpha-D-glucose + beta-D-glucosyl crocetin
Mass and charge balanced.
Compounds:
- UDP (MNXM1102128; chebi:58223), C9H11N2O12P2, charge -3, SMILES O=C1C=CN([C@@H]2O[C@H](COP(=O)([O-])OP(=O)([O-])[O-])[C@@H](O)[C@H]2O)C(=O)N1
- beta-D-gentiobiosyl crocetin (MNXM1369546; chebi:62770), C32H43O14, charge -1, SMILES CC(/C=C/C=C(\C)C(=O)[O-])=C\C=C\C=C(C)\C=C\C=C(/C)C(=O)O[C@@H]1O[C@H](CO[C@@H]2O[C@H](CO)[C@@H](O)[C@H](O)[C@H]2O)[C@@H](O)[C@H](O)[C@H]1O
- H(+) (MNXM1; mnx:PROTON), H, charge 1, SMILES [H+]
- UDP-alpha-D-glucose (MNXM1364019; chebi:58885), C15H22N2O17P2, charge -2, SMILES O=C1C=CN([C@@H]2O[C@H](COP(=O)([O-])OP(=O)([O-])O[C@H]3O[C@H](CO)[C@@H](O)[C@H](O)[C@H]3O)[C@@H](O)[C@H]2O)C(=O)N1
- beta-D-glucosyl crocetin (MNXM2503; chebi:62766), C26H33O9, charge -1, SMILES CC(/C=C/C=C(\C)C(=O)[O-])=C\C=C\C=C(C)\C=C\C=C(/C)C(=O)O[C@@H]1O[C@H](CO)[C@@H](O)[C@H](O)[C@H]1O

The same reaction in each source database:
- KEGG: UDP-glucose + beta-D-Glucosyl crocetin <=> UDP + beta-D-Gentiobiosyl crocetin
- Rhea: beta-D-glucosyl crocetin + UDP-alpha-D-glucose = beta-D-gentiobiosyl crocetin + UDP + H(+)
- ModelSEED: beta-D-Glucosyl crocetin + UDP-GLUCOSE = UDP + beta-D-Gentiobiosyl crocetin
- ModelSEED: UDP-glucose + beta-D-Glucosyl crocetin = UDP + beta-D-Gentiobiosyl crocetin

Names: UDP-alpha-D-glucose:beta-D-glucosyl-crocetin beta-1,6-glucosyltransferase; RXN-8472.c; RXN-8472.c.metaexp.CPD-12575; beta-D-glucosyl crocetin beta-1,6-glucosyltransferase
EC numbers: 2.4.1.-; 2.4.1.330 (beta-D-glucosyl crocetin beta-1,6-glucosyltransferase)
Source identifiers: KEGG R10988, Rhea 42388, ModelSEED rxn24946, ModelSEED rxn37357
MetaNetX MNXR197602
